Mir34c (MGI:MGI:3619365)
Organism: Mus musculus
Type: Gene Ontology causal activity model

Annotated activities:
- Mir34c acts causally upstream of or within negative regulation of gene expression [PMID 21628588]
- Mir34c acts causally upstream of or within embryonic brain development [PMID 24982181]
- Mir34c acts causally upstream of or within spermatogenesis [PMID 24982181]
- Mir34c acts causally upstream of or within sensory perception of sound [PMID 23646144]
- Mir34c acts causally upstream of or within post-embryonic development [PMID 24982181]
- Mir34c acts causally upstream of or within post-transcriptional gene silencing [PMID 20212154]
- Mir34c acts causally upstream of or within motile cilium assembly [PMID 24982181]
- Mir34c acts causally upstream of or within ossification [PMID 25751060]
- Mir34c acts causally upstream of or within cellular response to leukemia inhibitory factor [PMID 20439489]
- Mir34c acts causally upstream of or within multicellular organism growth [PMID 24982181]
Other statements:
- Mir34c (part of RISC complex) [PMID 23185045]